Relations of Homo sapiens SNORA70D in Comparative Toxicogenomics Database, through Pathway Commons

SNORA70D is affected by ozone [PMID 28652203]; versicolorin A [PMID 32106047].